EC 2.1.1.53: putrescine N-methyltransferase (BRENDA) (part 2 of 2)
Reaction: S-adenosyl-L-methionine + putrescine = S-adenosyl-L-homocysteine + N-methylputrescine

Kai, G.; Yang, S.; Luo, X.; Zhou, W.; Fu, X.; Zhang, A.; Zhang, Y.; Xiao, J. Co-expression of AaPMT and AaTRI effectively enhances the yields of tropane alkaloids in Anisodus acutangulus hairy roots (2011), BMC Biotechnol., 11, 43.
Organisms: Anisodus acutangulus
Substrates and products: S-adenosyl-L-methionine + putrescine -> S-adenosyl-L-homocysteine + N-methylputrescine
Function: physiological function (the co-expression of putrescine N-methyltransferase and tropinone reductase I genes in Anisodus acutangulus hairy roots significantly improved the yields of tropane alkaloids)
Source tissue: hairy root
Names used: PMT

Kai, G.; Yang, S.; Zhang, Y.; Luo, X.; Fu, X.; Zhang, A.; Xiao, J. Effects of different elicitors on yield of tropane alkaloids in hairy roots of Anisodus acutangulus (2012), Mol. Biol. Rep., 39, 1721-1729.
Organisms: Anisodus acutangulus
Function: physiological function (increased expression of putrescine N-methyltransferase I results in tropane alkaloids improvement)
Expression: up-regulated (Ag+ increases expression of putrescine N-methyltransferase I (maximum after 48 h). The expression of PMT1 reaches the highest level at 24 h treatment in ethanol)
Source tissue: hairy root
Names used: PMTI (isoform); PMTII (isoform); putrescine N-methyltransferase I

Sachan, N.; Rogers, D.T.; Yun, K.Y.; Littleton, J.M.; Falcone, D.L. Reactive oxygen species regulate alkaloid metabolism in undifferentiated N. tabacum cells (2010), Plant Cell Rep., 29, 437-448.
Organisms: Nicotiana tabacum
Protein: cultivar SR1
Substrates and products: S-adenosyl-L-methionine + putrescine -> S-adenosyl-L-homocysteine + N-methylputrescine
Function: physiological function (putrescine N-methyltransferase is required in nicotinic alkaloid production in Nicotiana sp.)
Expression: down-regulated (under normal callus growth conditions in the presence of light and auxin, enzyme promoter activity is strongly repressed); treatments with diphenyleneiodinium chloride, Rose Bengal diacetate, and 1,2-dihydroxybenzene-3,5-disulfonic acid do not induce or repress enzyme expression; up-regulated (dark conditions and the absence of auxin upregulate enzyme promoter activity, with light being dominant to the repressive effects of auxin. Under highly repressive conditions for alkaloid synthesis, including normal culture conditions in the light, both reactive oxygen species scavengers result in significant induction of enzyme promoter activity. Treatment of callus with catalase results in the upregulation of enzyme promoter activity)
Source tissue: callus
Names used: PMT

Yang, C.; Chen, M.; Zeng, L.; Zhang, L.; Liu, X.; Lan, X.; Tang, K.; Liao, Z. Improvement of tropane alkaloids production in hairy root cultures of Atropa belladonna by overexpressing pmt and h6h genes (2011), Plant OMICS, 4, 29-33.
Organisms: Atropa belladonna
Function: physiological function (overexpression of putrescine N-methyltransferase can promote biosynthesis of tropane alkaloids in Atropa belladonna)
Source tissue: hairy root
Names used: PMT

Junker, A.; Fischer, J.; Sichhart, Y.; Brandt, W.; Draeger, B. Evolution of the key alkaloid enzyme putrescine N-methyltransferase from spermidine synthase (2013), Front. Plant Sci., 4, 260.
Organisms: Datura stramonium
Protein: PMT (Q70EW6)
Substrates and products: S-adenosyl-L-methionine + putrescine -> S-adenosylhomocysteine + N-methylputrescine
KM: 0.013 mM for S-adenosyl-L-methionine (wild-type, pH 8.0, 37°C); 0.099 mM for S-adenosyl-L-methionine (mutant H108L, pH 8.0, 37°C); 0.19 mM for putrescine (wild-type, pH 8.0, 37°C); 3.13 mM for putrescine (mutant H108L, pH 8.0, 37°C)
kcat: 0.78 s-1 for putrescine (mutant H108L, pH 8.0, 37°C); 1.98 s-1 for putrescine (wild-type, pH 8.0, 37°C)
Variants: H108L (40% maximal turn over velocity of wild-type, Km for S-adenosyl-L-methionine is slightly elevated, but putrescine saturation appears only at very high concentrations)
Crystal structure: homology-based modeling of Datura stramonium spermidine synthase SPDS1 and putrescine N-methyltransferase PMT
Names used: PMT

Xia, K.; Liu, X.; Zhang, Q.; Qiang, W.; Guo, J.; Lan, X.; Chen, M.; Liao, Z. Promoting scopolamine biosynthesis in transgenic Atropa belladonna plants with pmt and h6h overexpression under field conditions (2016), Plant Physiol. Biochem., 106, 46-53 .
Organisms: Nicotiana tabacum
Cloning: T1 progeny of transgenic Atropa belladonna, in which putrescine N-methyltransferase (EC 2.1.1.53) from Nicotiana tabacum (NtPMT) and hyoscyamine 6beta-hydroxylase (EC 1.14.11.14) from Hyoscyamus niger (HnH6H) are overexpressed, are established to investigate tropane alkaloids biosynthesis and distribution in ripe fruits, leaves, stems, primary roots and secondary roots under field conditions. Both NtPMT and HnH6H are detected at the transcriptional level in transgenic plants, whereas they are not detected in wild-type plants. Metabolically engineering Atropa belladonna based on overexpressing NtPMT and HnH6H shows a chemotype of rich scopolamine that greatly improves the commercial and pharmaceutical properties of Atropa belladonna
Names used: NtPMT

Yang, L.; Li, J.; Ji, J.; Li, P.; Yu, L.; Abd Allah, E.F.; Luo, Y.; Hu, L.; Hu, X. High temperature induces expression of tobacco transcription factor NtMYC2a to regulate nicotine and JA biosynthesis (2016), Front. Physiol., 7, 465 .
Organisms: Nicotiana tabacum
Natural substrates and products: S-adenosyl-L-methionine + putrescine -> S-adenosyl-L-homocysteine + N-methylputrescine
Function: metabolism (key enzyme in the nicotine biosynthesis pathways)
Expression: up-regulated (high-temperature treatment induces enzyme accumulation. Overexpression of MYC2a increases nicotine biosynthesis by enhancing its binding to the promoter of the enzyme)
Names used: PMT1; putrescine N-methyltransferase 1

Geng, C.; Zhao, T.; Yang, C.; Zhang, Q.; Bai, F.; Zeng, J.; Zhang, F.; Liu, X.; Lan, X.; Chen, M.; Liao, Z. Metabolic characterization of Hyoscyamus niger root-specific putrescine N-methyltransferase (2018), Plant Physiol. Biochem., 127, 47-54 .
Organisms: Hyoscyamus niger
Natural substrates and products: S-adenosyl-L-methionine + putrescine -> S-adenosyl-L-homocysteine + N-methylputrescine (the enzyme has high affinity with putrescine but low catalytic activity, suggesting that it is a rate-limiting enzyme)
Function: metabolism (the enzyme is involved in the biosynthesis of tropane alkaloids and plays a competent role in regulating the biosynthesis of polyamines)
Expression: up-regulated (enzyme expression is dramatically induced by methyl jasmonate)
Source tissue: root (the enzyme is specifically expressed in roots, especially in the secondary roots)
Cloning: expressed in Arabidopsis thaliana roots or in the vascular tissues, including pericycles and endodermis, of the Hyoscyamus niger hairy root cultures
Names used: PMT